Organism: Escherichia coli K-12
Assembly: Heteropentamer

Components:
dppD (Dipeptide transport ATP-binding protein DppD, UniProt P0AAG0), 1 copy
dppB (Dipeptide transport system permease protein DppB, UniProt P0AEF8), 1 copy
dppC (Dipeptide transport system permease protein DppC, UniProt P0AEG1), 1 copy
dppF (Dipeptide transport ATP-binding protein DppF, UniProt P37313), 1 copy
mppA (Periplasmic murein peptide-binding protein MppA, UniProt P77348), 1 copy

Ligands: Delta-aminolevulinic acid (CHEBI:17549); Heme (CHEBI:30413); L-alanyl-γ-D-glutamyl-meso-diaminopimelic acid (CHEBI:61564)
EC: 7.4.2.9
Rhea reactions: RHEA:23120
Evidence: biological system reconstruction evidence based on inference from background scientific knowledge used in manual assertion (ECO:0005547)
References: PMID 18634750, PMID 21705338, PMID 16905647

Complex: Heme/dipeptide ABC transporter complex, mppA variant
Complex Portal accession: CPX-4346
Also called: Dipeptide permease DppBCDFMppA complex

High affinity peptide transporter which has a preference for dipeptides. Member of the ATP-binding cassette (ABC) superfamily of transporters, prokaryote-type (PK-type) subfamily. Also transports heme and the heme precursor delta-aminolevulinic acid (ALA, CHEBI:17549), though it should be noted that the Escherichia coli K12 laboratory strain is missing a heme outer membrane receptor. The dpp operon is up-regulated during exponential growth.

Properties: ATP-binding cassette (ABC) transporters are integral membrane proteins that actively transport molecules across the lipid membrane against a concentration gradient, using the energy derived from the hydrolysis of ATP. ABC transporters are composed of two transmembrane domains (TMDs) which are the integral membrane proteins and two nucleotide binding domain (NBDs) proteins associated with the TMDs on one side of the membrane. The TMDs form the transport channel and consist of several membrane-spanning alpha-helices. The NBDs bind and hydrolyse ATP. ATP binding induces conformational changes in the NBDs, forcing them into closer contact and forming the characteristic nucleotide sandwich dimer. This then causes a conformational change in the TMDs which results in the opening of the transport channel. The PK-type ABC transporters are importers that require additional periplasmic binding proteins to recruit substrates from the extracellular space and deliver them to the core transporter. Typically each component in PK-type ABC transporters is a separate protein, arising from an individual gene in an operon coding for the complete transporter.

Gene Ontology: ATP-binding cassette (ABC) transporter complex, substrate-binding subunit-containing (GO:0055052); ATP binding (GO:0005524); ATPase-coupled transmembrane transporter activity (GO:0042626); peptide binding (GO:0042277); dipeptide transport (GO:0042938); heme transmembrane transport (GO:0035351); ATPase-coupled heme transmembrane transporter activity (GO:0015439); heme binding (GO:0020037); membrane (GO:0016020)